Enzyme: Fgfr1
Species: Rattus norvegicus
Database: iPTMnet
Note: the organism is that of the substrates

Substrates (phosphorylation sites) (1):
- Fgfr1 (Fibroblast growth factor receptor 1): Y463 (SIGNOR); Y583 (SIGNOR); Y585 (SIGNOR); Y653 (SIGNOR); Y654 (SIGNOR); Y730 (SIGNOR); Y766 (SIGNOR); PMID 19224897, 8622701
